Pathway figure: Anti-tumor cytotoxicity pathways
Paper: Role of apoptosis resistance in immune evasion and metastasis of colorectal cancer. Kebin Liu. World J Gastrointest Oncol. 2010 Nov 15;2(11):399-406. PMC3000453, F1

Caption: Anti-tumor cytotoxicity pathways. Tumor-specific cytotoxic T lymphocytes (CTLs) recognize tumor cells through TCR and Ag-bound MHC class I. Interactions between the CTL and the tumor cell involve direct cell-cell physical contact and release of modulator molecules (i.e. IFN-γ and other molecules). CTLs primarily use the perforin exocytosis pathway and the Fas-mediated apoptosis pathways to destruct the tumor cells. However, other effector mechanisms, such as the LTβR-mediated apoptosis pathway, also play a role in tumor cell destruction.
